Pathway figure: Schematic depicting the response of steroidogenic cells to stressors such as polycyclic aromatic hydrocarbons and ROS
Paper: Overview of the Molecular Steps in Steroidogenesis of the GABAergic Neurosteroids Allopregnanolone and Pregnanolone. Jennifer J. Liang, et al. Chronic Stress (Thousand Oaks). 2018 Jan-Dec;2:2470547018818555. PMC7219929, F3
Possible Homo sapiens genes, matched automatically to the figure's text: KEAP1, SP1, TSPO
Possible Mus musculus genes, matched automatically to the figure's text: oh, Keap1, Sp1, Tspo, 106821731

Caption: Schematic depicting the response of steroidogenic cells to stressors such as polycyclic aromatic hydrocarbons and ROS. TSPO responds to stress-related increases in ROS by working with voltage-dependent anion-selective channel protein 1 (VDAC1) to increase the level of ROS in the mitochondria, thereby amplifying ROS signaling in the cell, driving the upregulation of cyclooxygenases, nitric oxide synthases, lipoxygenases, and NAPDH oxidase.,, It also has been shown to play a role in blocking ubiquitination of the mitochondria by other factors, thereby blocking mitophagy. Among the regulatory elements that drive expression of the TSPO gene is an ROS response element in the promoter that binds specificity protein 1 (SP1), which accumulates in the nucleus upon activation by ROS. Additionally, a PXR binding site in the TSPO gene promoter plays a part in the allopregnanolone stress response. On the other hand, 3α-HSD3 plays a role in detoxification of polycyclic aromatic hydrocarbons. PAH first undergoes a phase I detoxification reaction by the P450 family enzymes (but not P450scc, which strictly plays a role in steroidogenesis; this family is also known as the CYP enzymes), to form a dihydrodiol.– 3α-HSD3 then converts the dihydrodiol into an ortho-quinone, which is further conjugated to glutathione by a quinone reductase, thus producing a nontoxic metabolite for excretion from the body.– Both the dihydrodiol and the ortho-quinone intermediates are capable of producing ROS and are considered genotoxic., However, the reaction pathway through 3α-HSD3 is the major route for eliminating PAHs, making the synthesis of these intermediates necessary. 3α-HSD3 is regulated by the nuclear factor E2-related factor 2 (Nrf2), which dissociates from its repressor Kelch-like ECH associated protein 1 (Keap1) upon exposure to increased ROS levels in the cell., Nrf2 binds to the antioxidant response element (ARE) in the promoter of 3α-HSD3 and upregulates its expression to meet the detoxification demands of the cell. Both TSPO and 3α-HSD3—enzymes responsible for allopregnanolone synthesis—are upregulated in response to these stressors, highlighting a role for allopregnanolone in stress response. OMM: outer mitochondrial membrane; IMM: inner mitochondrial membrane; IMS: intermembrane space; 3α-HSD3: 3α-hydroxysteroid dehydrogenase type 3 (aka AKR1C2); PXR: pregnane X receptor
